Reactions of EC class 4.98.1 outside named pathways (BKMS-react)

1. protoporphyrin + Zn2+ = Zn2+-protoporphyrin + H+
   enzyme: protoporphyrin ferrochelatase (EC 4.98.1.1)
   note: natural substrates
   ids: SABIO-RK 7777; BRENDA BS19195
2. protoporphyrin IX + Fe2+ = Fe2+-protoporphyrin IX + 2 H+
   enzyme: protoporphyrin ferrochelatase (EC 4.98.1.1)
   note: natural substrates
   ids: BRENDA BS460234